hsa-miR-335-5p
Homo sapiens, DIANA-TarBase

Experimentally supported targets (123):
ANKHD1-EIF4EBP3, TGFBR1, PPT2, S100PBP, FIP1L1, CASP7, G3BP2, SHOC2, ZNF644, RCC2, METTL8, PTGR2, VWA8, GNA13, CTNNB1, USP12, TOMM6, C4orf46, SHC1, STK10, RCBTB1, ARL5A, NAMPT, SP3, SREBF2,
YOD1, TMEM258, KIF23, MED6, FGD6, APAF1, PSMD11, AARS1, CAND1, SDE2, SHCBP1, SEC24A, PCNP, TMEM41B, PDE7A, ADAM9, SERPINB9, SLC20A1, SHANK2, G3BP1, AHNAK, TPD52, CYTH1, FEM1B, AMER1,
PLS3, CDC50A, MSMO1, CTSB, TMTC3, SERPINE1, MDM4, COPB1, PRKAR2A, OAS1, ANP32B, NUDCD1, BTG1, CSE1L, CHST15, CCL2, HNRNPA0, COL5A2, SELENOT, ERC1, CALU, WNK1, TMEM87B, AMMECR1, DDX46,
ST3GAL3, ITM2A, STYX, CRYBG1, DKK1, GBF1, ANKRD17, DRAM1, IL6ST, CLTC, POU2F2, PCSK9, TNPO1, PHAF1, CCT2, BAZ1B, DCUN1D4, NSD2, UBL4A, DNAJB9, UBR4, TXNIP, BTG2, CASP2, SFT2D2,
ASPH, CDC42SE1, SLC35F5, CALM2, CALR, KLHL42, NSD1, KIF21A, MCM2, HUWE1, CKAP5, GATAD2B, ATP1B1, ANAPC16, ATP13A3, SMURF2, TNRC6B, CRK, ELOA, EXOC3, P3H1, KLHL18, SPATA2
